MNXR190068: GTP:5-Hydroxy-L-Lysine O-Phosphotransferase

Reaction: GDP (MNXM1103285) + (5R)-5-phosphooxy-L-lysine (MNXM1105994) + H(+) (MNXM1) = GTP (MNXM1103553) + (5R)-5-hydroxy-L-lysine (MNXM730023)
Mass and charge balanced.
Compounds:
- GDP (MNXM1103285; chebi:58189), C10H12N5O11P2, charge -3, SMILES NC1=NC2=C(N=CN2[C@@H]2O[C@H](COP(=O)([O-])OP(=O)([O-])[O-])[C@@H](O)[C@H]2O)C(=O)N1
- (5R)-5-phosphooxy-L-lysine (MNXM1105994; chebi:57882), C6H14N2O6P, charge -1, SMILES [NH3+]C[C@@H](CC[C@H]([NH3+])C(=O)[O-])OP(=O)([O-])[O-]
- H(+) (MNXM1; mnx:PROTON), H, charge 1, SMILES [H+]
- GTP (MNXM1103553; chebi:37565), C10H12N5O14P3, charge -4, SMILES NC1=NC2=C(N=CN2[C@@H]2O[C@H](COP(=O)([O-])OP(=O)([O-])OP(=O)([O-])[O-])[C@@H](O)[C@H]2O)C(=O)N1
- (5R)-5-hydroxy-L-lysine (MNXM730023; chebi:58357), C6H15N2O3, charge 1, SMILES [NH3+]C[C@H](O)CC[C@H]([NH3+])C(=O)[O-]
EC numbers: 2.7.1.81 (hydroxylysine kinase)

The same reaction in each source database:
- BiGG HMR_9801 (GTP:5-Hydroxy-L-Lysine O-Phosphotransferase): GDP C10H12N5O11P2 + 5-Phosphonooxy-L-Lysine = GTP C10H12N5O14P3 + Procollagen 5-hydroxy-L-lysine
- KEGG R03378 (GTP:5-hydroxy-L-lysine O-phosphotransferase): GTP + L-Hydroxylysine <=> GDP + 5-Phosphooxy-L-lysine
- MetaCyc HYDROXYLYSINE-KINASE-RXN: 5-hydroxy-L-lysine + GTP = H+ + (5R)-5-phosphooxy-L-lysine + GDP
- Rhea 19049: (5R)-5-hydroxy-L-lysine + GTP = (5R)-5-phosphooxy-L-lysine + GDP + H(+)
- SABIO-RK 3183: GTP + 5-Hydroxy-L-lysine = GDP + 5-Phosphonooxy-L-lysine
- ModelSEED rxn19916 (guanosine triphosphate:5-hydroxy-L-lysine O-phosphotransferase; GTP:5-hydroxy-L-lysine O-phosphotransferase; HYDROXYLYSINE-KINASE-RXN.c; hydroxylysine kinase; hydroxylysine kinase (phosphorylating)): GTP + 5-HYDROXY-L-LYSINE = GDP + H+ + 5-Phosphonooxy-L-lysine
- ModelSEED rxn39395 (GTP:5-hydroxy-L-lysine O-phosphotransferase): GTP + L-Hydroxylysine = GDP + H+ + 5-Phosphonooxy-L-lysine
- VMH HMR_9801: GTP + erythro-5-hydroxy-L-lysinium(1+) => GDP + 5-phosphonooxy-L-lysine
